AAMDC (Homo sapiens): relations recorded in Comparative Toxicogenomics Database
Gene-to-gene relations here were derived automatically, often by joining two papers through a shared chemical. They need not mean that one gene acts on the other.

AAMDC has its expression controlled by INS [PMID 28628672].
AAMDC has its state changed by AQP7 [PMID 11972053, 32406909]; AQP9 [PMID 11972053, 19341753, 32406909]; AS3MT [PMID 28537708, 32406909]; CTSL [PMID 23968587, 32406909]; GSTO1 [PMID 16930657, 32406909]; PNP [PMID 12928150, 19248796, 32406909]; SLCO1B1 [PMID 16479312, 32406909].
AAMDC is affected by (-)-epigallocatechin 3-gallate [PMID 22079256]; 17beta-estradiol [PMID 31614463]; 3-isobutyl-1-methyl-7H-xanthine [PMID 28628672]; 4,4'-sulfonyldiphenol [PMID 28628672]; Arsenic [PMID 25304211]; Resveratrol [PMID 23557933]; Vincristine [PMID 23649840]; aflatoxin B1 [PMID 22100608, 27153756, 30157460]; all-trans-retinoic acid [PMID 33167477]; arsenite(3-) [PMID 32406909]; benzo[a]pyrene [PMID 22316170, 27901495, 30157460]; benzo[a]pyrene diol epoxide I [PMID 19150397]; bisphenol A [PMID 25181051, 29275510, 30903817, 35598803, 37567409]; bisphenol F [PMID 28628672]; caffeine [PMID 35688186]; chromium(6+) [PMID 30690063]; cyclosporin A [PMID 20106945, 25562108, 27989131]; dexamethasone [PMID 28628672]; dicrotophos [PMID 28302478]; ethyl methanesulfonate [PMID 23649840]; formaldehyde [PMID 23649840]; indometacin [PMID 28628672]; ivermectin [PMID 32959892]; methyl methanesulfonate [PMID 23649840]; nickel atom [PMID 24768652, 25583101].
AAMDC is affected by nitrogen dioxide [PMID 28843141]; potassium chromate [PMID 22079256, 22714537]; silicon dioxide [PMID 25895662]; sunitinib [PMID 31533062]; trichostatin A [PMID 28542535]; urethane [PMID 28818685]; valproic acid [PMID 23179753, 25979313, 27188386, 28001369, 29427782]; vorinostat [PMID 27188386].
AAMDC is in a complex with G3BP1.